MNXR192568: D-Glucosamine exchange

Reaction: beta-D-glucosamine (MNXM1105684) [side 1] = beta-D-glucosamine (MNXM1105684) [side 2]
Mass and charge balanced. Transport between compartments.

The same reaction in each source database:
- BiGG EX_gam_e (D-Glucosamine exchange): D-Glucosamine [model boundary] = D-Glucosamine [extracellular]
- BiGG GAMt1r (Glucosamine transport (uniport)): D-Glucosamine [cytosol] = D-Glucosamine [extracellular]
- BiGG GAMtex (D-glucosamine transport via diffusion (extracellular to periplasm)): D-Glucosamine [periplasm] = D-Glucosamine [extracellular]
- Rhea 78423: D-glucosamine(out) = D-glucosamine(in)
- ModelSEED rxn08593 (D-glucosamine transport via diffusion (extracellular to periplasm); D-glucosamine transport via diffusion; GAMtex): GLUM [inside] = GLUM [outside]
- VMH GAMt1r: D-Glucosamine [extracellular] => D-Glucosamine [cytosol]
- VMH GAMtex: D-Glucosamine [extracellular] => D-Glucosamine [periplasm]
